Glycerophospholipid metabolism in Francisella tularensis subsp. holarctica (strain OSU18)

Class: Membrane lipid metabolism

Member: Glycerol-3-phosphate dehydrogenase [NAD(P)+], gene gpsA (FTH_0365), UniProt Q0BNG9, EC 1.1.1.94
  dihydroxyacetone phosphate + NADH + H(+) => sn-glycerol 3-phosphate + NAD(+) [RHEA:11092]
  dihydroxyacetone phosphate + NADPH + H(+) => sn-glycerol 3-phosphate + NADP(+) [RHEA:11096]
  Location: Cytoplasm
  Evidence for the pathway: by sequence model
